A KEGG ortholog group

Pathways:
- Two-component system (map02020)

Functional classification:
- KEGG Orthology (KO) > Brite Hierarchies > Protein families: signaling and cellular processes > Two-component system
- Two-component system > Other families > FitF-FitH (insecticidal toxin regulation)

This ortholog is two-component system, response regulator FitH.
KEGG ortholog K19617
Symbol: fitH

Cross-references:
- COG: COG0784 COG3437
- GO: 0000156

References:
- Pechy-Tarr M et al. Molecular analysis of a novel gene cluster encoding an insect toxin in plant-associated strains of Pseudomonas fluorescens. Environ Microbiol 10:2368-86 (2008) doi:10.1111/j.1462-2920.2008.01662.x
- Kupferschmied P et al. Domain shuffling in a sensor protein contributed to the evolution of insect pathogenicity in plant-beneficial Pseudomonas protegens. PLoS Pathog 10:e1003964 (2014) doi:10.1371/journal.ppat.1003964
